Organism: Legionella pneumophila subsp. pneumophila (strain Philadelphia 1 / ATCC 33152 / DSM 7513)

Sub-pathway: dUMP from dCTP (dUTP route)
Step 1 of 2: dCTP deaminase, gene dcd (lpg2956), UniProt Q5ZRC6, EC 3.5.4.13
  dCTP + H2O + H(+) = dUTP + NH4(+) [RHEA:22680]
  Evidence for the pathway: by sequence model
Step 2 of 2: Deoxyuridine 5'-triphosphate nucleotidohydrolase, gene dut (lpg2487), UniProt Q5ZSN0, EC 3.6.1.23
  dUTP + H2O = dUMP + diphosphate + H(+) [RHEA:10248]
  Cofactors: Mg(2+)
  Function: This enzyme is involved in nucleotide metabolism: it produces dUMP, the immediate precursor of thymidine nucleotides and it decreases the intracellular concentration of dUTP so that uracil cannot be incorporated into DNA.
  Evidence for the pathway: by sequence model

Pathway: dUMP biosynthesis (pyrimidine metabolism) in Legionella pneumophila subsp. pneumophila (strain Philadelphia 1 / ATCC 33152 / DSM 7513).
